Synthesis of IPs in the ER lumen

Organism: Homo sapiens
Source: Reactome R-HSA-1855231; GO: inositol phosphate metabolic process (GO:0043647)

In the endoplasmic reticulum (ER) lumen, inositol phosphates IP4, IP5, and IP6 are dephosphorylated by multiple inositol polyphosphate phosphatase 1 (MINPP1) (Caffrey et al. 1999, Chi et al. 1999, Deleu et al. 2006, Nogimori et al. 1991).
Evidence (PubMed): 10087200, 1653239, 9923613, 15979280

Part of: Inositol phosphate metabolism

Steps, following the curated links (steps without a link are placed after those that make their inputs):

1. IP6 is dephosphorylated to I(1,2,4,5,6)P5 by MINPP1 in the ER lumen
Equation: IP6 + H2O → I(1,2,4,5,6)P5 + Pi
Location: endoplasmic reticulum lumen
Catalysed by: MINPP1, inositol hexakisphosphate 3-phosphatase activity (EC 3.1.3.8)
In the endoplasmic reticulum (ER) lumen, multiple inositol polyphosphate phosphatase 1 (MINPP1) dephosphorylates 1,2,3,4,5,6-hexakisphosphate (IP6) to inositol 1,2,4,5,6-pentakisphosphate (I(1,2,4,5,6)P5) (Caffrey et al. 1999, Chi et al. 1999, Deleu et al. 2006, Nogimori et al. 1991).
Where:
  IP6 = myo-inositol hexakisphosphate(12-)
  I(1,2,4,5,6)P5 = 1D-myo-inositol 1,2,4,5,6-pentakisphosphate(10-)
Evidence (PubMed): 10087200, 1653239, 9923613, 15979280
Follows, from another pathway: IP6 transports from the cytosol to the ER lumen (in IPs transport between cytosol and ER lumen); IP6 transports from the nucleus to the ER lumen (in IPs transport between nucleus and ER lumen)
Leads to: step 2
Leads on, in another pathway, to: I(1,3,4,5,6)P5 transports from the ER lumen to the nucleus (in IPs transport between ER lumen and nucleus); I(1,3,4,5,6)P5 transports from the ER lumen to the cytosol (in IPs transport between ER lumen and cytosol)

2. I(1,3,4,5,6)P5 is dephosphorylated to I(1,4,5,6)P4 by MINPP1 in the ER lumen
Equation: H2O + I(1,3,4,5,6)P5 → Pi + I(1,4,5,6)P4
Location: endoplasmic reticulum lumen
Catalysed by: MINPP1, inositol-1,3,4,5,6-pentakisphosphate 3-phosphatase activity (EC 3.1.3)
In the endoplasmic reticulum (ER) lumen, multiple inositol polyphosphate phosphatase 1 (MINPP1) dephosphorylates inositol 1,3,4,5,6-pentakisphosphate (I(1,3,4,5,6)P5) to inositol 1,4,5,6-tetrakisphosphate (I(1,4,5,6)P4) (Caffrey et al. 1999, Chi et al. 1999).
Where:
  I(1,3,4,5,6)P5 = myo-inositol 1,3,4,5,6-pentakisphosphate(10-)
  I(1,4,5,6)P4 = 1D-myo-inositol 1,4,5,6-tetrakisphosphate(8-)
Evidence (PubMed): 10087200, 9923613
Follows, from another pathway: I(1,3,4,5,6)P5 transports from the cytosol to the ER lumen (in IPs transport between cytosol and ER lumen)
Leads on, in another pathway, to: I(1,4,5,6)P4 transports from the ER lumen to the nucleus (in IPs transport between ER lumen and nucleus)

3. I(1,3,4,5)P4 is dephosphorylated to I(1,4,5)P3 by MINPP1 in the ER lumen
Equation: H2O + I(1,3,4,5)P4 → IP3 + Pi
Location: endoplasmic reticulum lumen
Catalysed by: MINPP1, inositol-1,3,4,5-tetrakisphosphate 3-phosphatase activity
In the endoplasmic reticulum (ER) lumen, multiple inositol polyphosphate phosphatase 1 (MINPP1) dephosphorylates inositol 1,3,4,5-tetrakisphosphate (I(1,3,4,5)P4) to inositol 1,4,5-trisphosphate (I(1,4,5)P3) (Caffrey et al. 1999, Chi et al. 1999).
Where:
  I(1,3,4,5)P4 = 1D-myo-inositol 1,3,4,5-tetrakisphosphate(8-)
  IP3 = 1D-myo-inositol 1,4,5-trisphosphate(6-)
Evidence (PubMed): 10087200, 9923613
Follows, from another pathway: I(1,3,4,5)P4 transports from the cytosol to the ER lumen (in IPs transport between cytosol and ER lumen)
Leads on, in another pathway, to: I(1,4,5)P3 transports from the ER lumen to the cytosol (in IPs transport between ER lumen and cytosol)

Participating genes (1): MINPP1